OptFlux repository model iLB1027: Amino sugar metabolism
Organism: an organism that the file does not name
1 reaction and 1 gene.
The model file names no subsystems; reactions are grouped by the subsystem or pathway that their identifiers have in BiGG, VMH, KEGG or MetaCyc, so a group may be only a fragment of its pathway.

1. UDP-N-acetylglucosamine diphosphorylase, EC 2.7.7.23
   H+ + UTP + N-acetyl-D-glucosamine 6-phosphate → Diphosphate + UDP-N-acetyl-alpha-D-glucosamine  (cytoplasm)
   Genes: G_302340